Equation: L-glutamate + ATP = L-glutamyl 5-phosphate + ADP
Left side:
- L-glutamate [L-glutamate(1−)]: CHEBI:29985; formula C5H8NO4, charge -1; SMILES [NH3+][C@@H](CCC(=O)[O-])C(=O)[O-]
- ATP [ATP(4−)]: CHEBI:30616; formula C10H12N5O13P3, charge -4; SMILES Nc1ncnc2c1ncn2[C@@H]1O[C@H](COP(=O)([O-])OP(=O)([O-])OP(=O)([O-])[O-])[C@@H](O)[C@H]1O
Right side:
- L-glutamyl 5-phosphate [L-γ-glutamyl phosphate(2−)]: CHEBI:58274; formula C5H8NO7P, charge -2; SMILES [NH3+][C@@H](CCC(=O)OP(=O)([O-])[O-])C(=O)[O-]
- ADP [ADP(3−)]: CHEBI:456216; formula C10H12N5O10P2, charge -3; SMILES Nc1ncnc2c1ncn2[C@@H]1O[C@H](COP(=O)([O-])OP(=O)([O-])[O-])[C@@H](O)[C@H]1O
Reaction SMILES (left to right): [NH3+][C@@H](CCC(=O)[O-])C(=O)[O-].NC1=NC=NC2=C1N=CN2[C@@H]1O[C@H](COP(=O)([O-])OP(=O)([O-])OP(=O)([O-])[O-])[C@@H](O)[C@H]1O>>[NH3+][C@@H](CCC(=O)OP(=O)([O-])[O-])C(=O)[O-].NC1=NC=NC2=C1N=CN2[C@@H]1O[C@H](COP(=O)([O-])OP(=O)([O-])[O-])[C@@H](O)[C@H]1O
Status: approved, chemically balanced.

Enzymes curated in Swiss-Prot (454 proteins, 447 organisms):
- Escherichia coli (strain K12): proB (P0A7B5; experimental; PMID:6319365)
- Homo sapiens (Human): ALDH18A1 (P54886; experimental; PMID:26297558)
- Leishmania donovani: G5K (A0A0R6Y3I5; physiological direction left-to-right; experimental; PMID:29777624)
- Acaryochloris marina (strain MBIC 11017): proB (B0C1B5; by sequence model)
- Acidovorax ebreus (strain TPSY) (Diaphorobacter sp. (strain TPSY)): proB (B9MDZ8; by sequence model)
- Acidovorax sp. (strain JS42): proB (A1W4B1; by sequence model)
- Acinetobacter baumannii (strain AB0057): proB (B7I556; by sequence model)
- Acinetobacter baumannii (strain AB307-0294): proB (B7GYV2; by sequence model)
- Acinetobacter baumannii (strain ACICU): proB (B2HWM8; by sequence model)
- Acinetobacter baumannii (strain ATCC 17978 / DSM 105126 / CIP 53.77 / LMG 1025 / NCDC KC755 / 5377): proB (A3M7M1; by sequence model)
- Acinetobacter baumannii (strain AYE): proB (B0VCR6; by sequence model)
- Acinetobacter baumannii (strain SDF): proB (B0VTQ2; by sequence model)
- Acinetobacter baylyi (strain ATCC 33305 / BD413 / ADP1): proB (Q6F9D9; by sequence model)
- Actinidia deliciosa (Kiwi): (O04015)
- Afipia carboxidovorans (strain ATCC 49405 / DSM 1227 / KCTC 32145 / OM5) (Oligotropha carboxidovorans): proB (B6JD20; by sequence model)
- Agrobacterium fabrum (strain C58 / ATCC 33970) (Agrobacterium tumefaciens (strain C58)): proB (Q8UBS0; by sequence model)
- Albidiferax ferrireducens (strain ATCC BAA-621 / DSM 15236 / T118) (Rhodoferax ferrireducens): proB (Q21YZ8; by sequence model)
- Alcanivorax borkumensis (strain ATCC 700651 / DSM 11573 / NCIMB 13689 / SK2): proB (Q0VSE5; by sequence model)
- Aliivibrio fischeri (strain ATCC 700601 / ES114) (Vibrio fischeri): proB (Q5E6W1; by sequence model)
- Aliivibrio salmonicida (strain LFI1238) (Vibrio salmonicida (strain LFI1238)): proB (B6EIF1; by sequence model)
- Alkaliphilus metalliredigens (strain QYMF): proB (A6TU99; by sequence model)
- Alkaliphilus oremlandii (strain OhILAs) (Clostridium oremlandii (strain OhILAs)): proB (A8MFQ6; by sequence model)
- Anaeromyxobacter dehalogenans (strain 2CP-C): proB (Q2IMF3; by sequence model)
- Aquifex aeolicus (strain VF5): proB (O67209; by sequence model)
- Arabidopsis thaliana (Mouse-ear cress): P5CSA (P54887); P5CSB (P54888)
- Aromatoleum aromaticum (strain DSM 19018 / LMG 30748 / EbN1) (Azoarcus sp. (strain EbN1)): proB (Q5P7Z3; by sequence model)
- Azoarcus olearius: proB (A1KAD1; by sequence model)
- Bacillus anthracis: proB (Q81P26; by sequence model)
- Bacillus cereus (strain ATCC 10987 / NRS 248): proB (Q735X2; by sequence model)
- Bacillus cereus (strain ATCC 14579 / DSM 31 / CCUG 7414 / JCM 2152 / NBRC 15305 / NCIMB 9373 / NCTC 2599 / NRRL B-3711): proB (Q81C10; by sequence model)
- Bacillus cereus (strain B4264): proB (B7H674; by sequence model)
- Bacillus cereus (strain G9842): proB (B7ILK2; by sequence model)
- Bacillus cereus (strain Q1): proB (B9J499; by sequence model)
- Bacillus cereus (strain ZK / E33L): proB (Q639W8; by sequence model)
- Bacillus licheniformis (strain ATCC 14580 / DSM 13 / JCM 2505 / CCUG 7422 / NBRC 12200 / NCIMB 9375 / NCTC 10341 / NRRL NRS-1264 / Gibson 46): proB2 (Q65IS8; by sequence model); proB1 (Q65KU8; by sequence model)
- Bacillus mycoides (strain KBAB4) (Bacillus weihenstephanensis): proB (A9VK32; by sequence model)
- Bacillus subtilis (strain 168): proJ (O07509; by sequence model); proB (P39820; by sequence model)
- Bacillus thuringiensis subsp. konkukian (strain 97-27): proB (Q6HHC1; by sequence model)
- Bacteroides thetaiotaomicron (strain ATCC 29148 / DSM 2079 / JCM 5827 / CCUG 10774 / NCTC 10582 / VPI-5482 / E50): proB (Q8A1E7; by sequence model)
- Bartonella henselae (strain ATCC 49882 / DSM 28221 / CCUG 30454 / Houston 1) (Rochalimaea henselae): proB (Q6G4Z1; by sequence model)
- Bartonella quintana (strain Toulouse) (Rochalimaea quintana): proB (Q6G0S7; by sequence model)
- Bifidobacterium adolescentis (strain ATCC 15703 / DSM 20083 / NCTC 11814 / E194a): proB (A0ZZZ1; by sequence model)
- Bifidobacterium animalis subsp. lactis (strain AD011): proB (B8DVU2; by sequence model)
- Bifidobacterium longum (strain DJO10A): proB (B3DPS5; by sequence model)
- Bifidobacterium longum (strain NCC 2705): proB (Q8G4T9; by sequence model)
- Bifidobacterium longum subsp. infantis (strain ATCC 15697 / DSM 20088 / JCM 1222 / NCTC 11817 / S12): proB (B7GNK0; by sequence model)
- Bordetella avium (strain 197N): proB (Q2L067; by sequence model)
- Bordetella bronchiseptica (strain ATCC BAA-588 / NCTC 13252 / RB50) (Alcaligenes bronchisepticus): proB (Q7WQL9; by sequence model)
- Bordetella parapertussis (strain 12822 / ATCC BAA-587 / NCTC 13253): proB (Q7W1P3; by sequence model)
- Bordetella pertussis (strain Tohama I / ATCC BAA-589 / NCTC 13251): proB (Q7VZX7; by sequence model)
- Bordetella petrii (strain ATCC BAA-461 / DSM 12804 / CCUG 43448 / CIP 107267 / Se-1111R): proB (A9IFG1; by sequence model)
- Bradyrhizobium diazoefficiens (strain JCM 10833 / BCRC 13528 / IAM 13628 / NBRC 14792 / USDA 110): proB (Q89X86; by sequence model)
- Bradyrhizobium sp. (strain BTAi1 / ATCC BAA-1182): proB (A5E964; by sequence model)
- Brucella abortus (strain 2308): proB (Q2YLM3; by sequence model)
- Brucella abortus (strain S19): proB (B2S805; by sequence model)
- Brucella abortus biovar 1 (strain 9-941): proB (Q57B46; by sequence model)
- Brucella anthropi (strain ATCC 49188 / DSM 6882 / CCUG 24695 / JCM 21032 / LMG 3331 / NBRC 15819 / NCTC 12168 / Alc 37) (Ochrobactrum anthropi): proB (A6WXS1; by sequence model)
- Brucella canis (strain ATCC 23365 / NCTC 10854 / RM-666): proB (A9M881; by sequence model)
- Brucella melitensis biotype 1 (strain ATCC 23456 / CCUG 17765 / NCTC 10094 / 16M): proB (P65790; by sequence model)
- Brucella melitensis biotype 2 (strain ATCC 23457): proB (C0RF93; by sequence model)
- Brucella ovis (strain ATCC 25840 / 63/290 / NCTC 10512): proB (A5VSI4; by sequence model)
- Brucella suis (strain ATCC 23445 / NCTC 10510): proB (A9WWW8; by sequence model)
- Brucella suis biovar 1 (strain 1330): proB (P65791; by sequence model)
- Burkholderia ambifaria (strain ATCC BAA-244 / DSM 16087 / CCUG 44356 / LMG 19182 / AMMD) (Burkholderia cepacia (strain AMMD)): proB (Q0BIH7; by sequence model)
- Burkholderia ambifaria (strain MC40-6): proB (B1YSU8; by sequence model)
- Burkholderia cenocepacia (strain ATCC BAA-245 / DSM 16553 / LMG 16656 / NCTC 13227 / J2315 / CF5610) (Burkholderia cepacia (strain J2315)): proB (B4E5W9; by sequence model)
- Burkholderia cenocepacia (strain HI2424): proB (A0K4B1; by sequence model)
- Burkholderia lata (strain ATCC 17760 / DSM 23089 / LMG 22485 / NCIMB 9086 / R18194 / 383): proB (Q39JU6; by sequence model)
- Burkholderia mallei (strain ATCC 23344): proB (Q62GV5; by sequence model)
- Burkholderia mallei (strain NCTC 10229): proB (A2S5R7; by sequence model)
- Burkholderia mallei (strain NCTC 10247): proB (A3MR91; by sequence model)
- Burkholderia mallei (strain SAVP1): proB (A1V0P0; by sequence model)
- Burkholderia multivorans (strain ATCC 17616 / 249): proB (A9AI59; by sequence model)
- Burkholderia orbicola (strain AU 1054): proB (Q1BZD9; by sequence model)
- Burkholderia orbicola (strain MC0-3): proB (B1JVA2; by sequence model)
- Burkholderia pseudomallei (strain 1710b): proB (Q3JNG1; by sequence model)
- Burkholderia pseudomallei (strain 668): proB (A3NDS6; by sequence model)
- Burkholderia pseudomallei (strain K96243): proB (Q63QM1; by sequence model)
- Burkholderia thailandensis (strain ATCC 700388 / DSM 13276 / CCUG 48851 / CIP 106301 / E264): proB (Q2SZF9; by sequence model)
- Burkholderia vietnamiensis (strain G4 / LMG 22486) (Burkholderia cepacia (strain R1808)): proB (A4JBB9; by sequence model)
- Caenorhabditis elegans: alh-13 (P54889)
- Caldanaerobacter subterraneus subsp. tengcongensis (strain DSM 15242 / JCM 11007 / NBRC 100824 / MB4) (Thermoanaerobacter tengcongensis): proB (Q8RAE6; by sequence model)
- Campylobacter jejuni subsp. jejuni serotype O:2 (strain ATCC 700819 / NCTC 11168): proB (Q9PJ29; by sequence model)
- Campylobacter jejuni subsp. jejuni serotype O:6 (strain 81116 / NCTC 11828): proB (A8FJQ2; by sequence model)
- Carboxydothermus hydrogenoformans (strain ATCC BAA-161 / DSM 6008 / Z-2901): proB (Q3AF41; by sequence model)
- Caulobacter vibrioides (strain ATCC 19089 / CIP 103742 / CB 15) (Caulobacter crescentus): proB (Q9ABB6; by sequence model)
- Caulobacter vibrioides (strain NA1000 / CB15N) (Caulobacter crescentus): proB (B8GYI6; by sequence model)
- Cereibacter sphaeroides (strain ATCC 17023 / DSM 158 / JCM 6121 / CCUG 31486 / LMG 2827 / NBRC 12203 / NCIMB 8253 / ATH 2.4.1.) (Rhodobacter sphaeroides): proB (Q3IXX8; by sequence model)
- Chelativorans sp. (strain BNC1): proB (Q11CP7; by sequence model)
- Chlorobaculum tepidum (strain ATCC 49652 / DSM 12025 / NBRC 103806 / TLS) (Chlorobium tepidum): proB (Q8KCG4; by sequence model)
- Chromobacterium violaceum (strain ATCC 12472 / DSM 30191 / JCM 1249 / CCUG 213 / NBRC 12614 / NCIMB 9131 / NCTC 9757 / MK): proB (Q7NQC8; by sequence model)
- Chromohalobacter israelensis (strain ATCC BAA-138 / DSM 3043 / CIP 106854 / NCIMB 13768 / 1H11) (Chromohalobacter salexigens): proB (Q1R0B9; by sequence model)
- Citrifermentans bemidjiense (strain ATCC BAA-1014 / DSM 16622 / JCM 12645 / Bem) (Geobacter bemidjiensis): proB (B5EEI5; by sequence model)
- Citrobacter koseri (strain ATCC BAA-895 / CDC 4225-83 / SGSC4696): proB (A8AKP5; by sequence model)
- Clavibacter michiganensis subsp. michiganensis (strain NCPPB 382): proB (A5CR33; by sequence model)
- Clavibacter sepedonicus (Clavibacter michiganensis subsp. sepedonicus): proB (B0RDG2; by sequence model)
- Clostridium acetobutylicum (strain ATCC 824 / DSM 792 / JCM 1419 / IAM 19013 / LMG 5710 / NBRC 13948 / NRRL B-527 / VKM B-1787 / 2291 / W): proB (Q97E63; by sequence model)
- Clostridium novyi (strain NT): proB (A0PXA5; by sequence model)
- Clostridium perfringens (strain 13 / Type A): proB (Q8XHA6; by sequence model)
- Clostridium tetani (strain Massachusetts / E88): proB (Q896G3; by sequence model)
- Corynebacterium diphtheriae (strain ATCC 700971 / NCTC 13129 / Biotype gravis): proB (Q6NFV9; by sequence model)
- Corynebacterium efficiens (strain DSM 44549 / YS-314 / AJ 12310 / JCM 11189 / NBRC 100395): proB (Q8FN82; by sequence model)
- Corynebacterium glutamicum (strain ATCC 13032 / DSM 20300 / JCM 1318 / BCRC 11384 / CCUG 27702 / LMG 3730 / NBRC 12168 / NCIMB 10025 / NRRL B-2784 / 534): proB (P0C1E2; by sequence model)
- Corynebacterium jeikeium (strain K411): proB (Q4JWT5; by sequence model)
- Corynebacterium melassecola: proB (P0C1E3; by sequence model)
- Cronobacter sakazakii (strain ATCC BAA-894) (Enterobacter sakazakii): proB (A7MI52; by sequence model)
- Cupriavidus metallidurans (strain ATCC 43123 / DSM 2839 / NBRC 102507 / CH34) (Ralstonia metallidurans): proB (Q1LIQ1; by sequence model)
- Cupriavidus necator (strain ATCC 17699 / DSM 428 / KCTC 22496 / NCIMB 10442 / H16 / Stanier 337) (Ralstonia eutropha): proB (Q0K6P7; by sequence model)
- Cupriavidus pinatubonensis (strain JMP 134 / LMG 1197) (Cupriavidus necator (strain JMP 134)): proB (Q46X18; by sequence model)
- Cupriavidus taiwanensis (strain DSM 17343 / BCRC 17206 / CCUG 44338 / CIP 107171 / LMG 19424 / R1) (Ralstonia taiwanensis (strain LMG 19424)): proB (B3R897; by sequence model)
- Cutibacterium acnes (strain DSM 16379 / KPA171202) (Propionibacterium acnes): proB (Q6A9H7; by sequence model)
- Cyanothece sp. (strain PCC 7425 / ATCC 29141): proB (B8HQP9; by sequence model)
- Dechloromonas aromatica (strain RCB): proB (Q47AC9; by sequence model)
- Dehalococcoides mccartyi (strain ATCC BAA-2100 / JCM 16839 / KCTC 5957 / BAV1): proB (A5FQ55; by sequence model)
- Dehalococcoides mccartyi (strain ATCC BAA-2266 / KCTC 15142 / 195) (Dehalococcoides ethenogenes (strain 195)): proB (Q3Z705; by sequence model)
- Dehalococcoides mccartyi (strain CBDB1): proB (Q3ZYI5; by sequence model)
- Deinococcus geothermalis (strain DSM 11300 / CIP 105573 / AG-3a): proB (Q1IZP2; by sequence model)
- Deinococcus radiodurans (strain ATCC 13939 / DSM 20539 / JCM 16871 / CCUG 27074 / LMG 4051 / NBRC 15346 / NCIMB 9279 / VKM B-1422 / R1): proB (Q9RTD8; by sequence model)
- Delftia acidovorans (strain DSM 14801 / SPH-1): proB (A9BP67; by sequence model)
- Desulfitobacterium hafniense (strain Y51): proB (Q24XR7; by sequence model)
- Desulfotalea psychrophila (strain LSv54 / DSM 12343): proB (Q6AK08; by sequence model)
- Dictyoglomus thermophilum (strain ATCC 35947 / DSM 3960 / H-6-12): proB (B5YDE1; by sequence model)
- Dictyoglomus turgidum (strain DSM 6724 / Z-1310): proB (B8E032; by sequence model)
- Dinoroseobacter shibae (strain DSM 16493 / NCIMB 14021 / DFL 12): proB (A8LK10; by sequence model)
- Ectopseudomonas mendocina (strain ymp) (Pseudomonas mendocina): proB (A4XYL1; by sequence model)
- Enterobacter sp. (strain 638): proB (A4W6X4; by sequence model)
- Enterococcus faecalis (strain ATCC 700802 / V583): proB (Q839W2; by sequence model)
- Erwinia tasmaniensis (strain DSM 17950 / CFBP 7177 / CIP 109463 / NCPPB 4357 / Et1/99): proB (B2VHM7; by sequence model)
- Escherichia coli (strain 55989 / EAEC): proB (B7L3Z4; by sequence model)
- Escherichia coli (strain ATCC 8739 / DSM 1576 / NBRC 3972 / NCIMB 8545 / WDCM 00012 / Crooks): proB (B1J0Z2; by sequence model)
- Escherichia coli (strain K12 / DH10B): proB (B1XDY5; by sequence model)
- Escherichia coli (strain K12 / MC4100 / BW2952): proB (C4ZT99; by sequence model)
- Escherichia coli (strain SE11): proB (B6I022; by sequence model)
- Escherichia coli (strain SMS-3-5 / SECEC): proB (B1LHT8; by sequence model)
- Escherichia coli (strain UTI89 / UPEC): proB (Q1RFS8; by sequence model)
- Escherichia coli O127:H6 (strain E2348/69 / EPEC): proB (B7UJD0; by sequence model)
- Escherichia coli O139:H28 (strain E24377A / ETEC): proB (A7ZI01; by sequence model)
- Escherichia coli O157:H7: proB (P0A7B7; by sequence model)
- Escherichia coli O157:H7 (strain EC4115 / EHEC): proB (B5Z1I6; by sequence model)
- Escherichia coli O17:K52:H18 (strain UMN026 / ExPEC): proB (B7N8H3; by sequence model)
- Escherichia coli O1:K1 / APEC: proB (A1A7V3; by sequence model)
- Escherichia coli O45:K1 (strain S88 / ExPEC): proB (B7MC92; by sequence model)
- Escherichia coli O6:H1 (strain CFT073 / ATCC 700928 / UPEC): proB (P0A7B6; by sequence model)
- Escherichia coli O6:K15:H31 (strain 536 / UPEC): proB (Q0TL74; by sequence model)
- Escherichia coli O7:K1 (strain IAI39 / ExPEC): proB (B7NK83; by sequence model)
- Escherichia coli O8 (strain IAI1): proB (B7M271; by sequence model)
- Escherichia coli O81 (strain ED1a): proB (B7MQ78; by sequence model)
- Escherichia coli O9:H4 (strain HS): proB (A7ZWK5; by sequence model)
- Escherichia fergusonii (strain ATCC 35469 / DSM 13698 / CCUG 18766 / IAM 14443 / JCM 21226 / LMG 7866 / NBRC 102419 / NCTC 12128 / CDC 0568-73): proB (B7LNF8; by sequence model)
- Frankia casuarinae (strain DSM 45818 / CECT 9043 / HFP020203 / CcI3): proB (Q2JDP1; by sequence model)
- Geobacillus kaustophilus (strain HTA426): proB (Q5KYA3; by sequence model)
- Geobacillus sp. (strain WCH70): proB (C5D2V1; by sequence model)
- Geobacillus thermodenitrificans (strain NG80-2): proB (A4IPN3; by sequence model)
- Geobacter metallireducens (strain ATCC 53774 / DSM 7210 / GS-15): proB (Q39QR3; by sequence model)
- Geobacter sp. (strain M21): proB (C6E7M0; by sequence model)
- Geobacter sulfurreducens (strain ATCC 51573 / DSM 12127 / PCA): proB (Q747Q3; by sequence model)
- Geotalea daltonii (strain DSM 22248 / JCM 15807 / FRC-32) (Geobacter daltonii): proB (B9M0D5; by sequence model)
- Gillisella ampelina (strain ATCC BAA-846 / DSM 112012 / S4) (Agrobacterium vitis): proB (B9JUH8; by sequence model)
- Gloeobacter violaceus (strain ATCC 29082 / PCC 7421): proB (Q7NPI6; by sequence model)
- Gloeothece citriformis (strain PCC 7424) (Cyanothece sp. (strain PCC 7424)): proB (B7KGB7; by sequence model)
- Gluconobacter oxydans (strain 621H) (Gluconobacter suboxydans): proB (Q5FUL1; by sequence model)
- Haemophilus influenzae (strain 86-028NP): proB (Q4QM08; by sequence model)
- Haemophilus influenzae (strain ATCC 51907 / DSM 11121 / KW20 / Rd): proB (P43763; by sequence model)
- Haemophilus influenzae (strain PittEE): proB (A5UDH4; by sequence model)
- Haemophilus influenzae (strain PittGG): proB (A5UI44; by sequence model)
- Hahella chejuensis (strain KCTC 2396): proB (Q2S9T4; by sequence model)
- Halalkalibacterium halodurans (strain ATCC BAA-125 / DSM 18197 / FERM 7344 / JCM 9153 / C-125) (Bacillus halodurans): proB (Q9KCR4; by sequence model)
- Halorhodospira halophila (strain DSM 244 / SL1) (Ectothiorhodospira halophila (strain DSM 244 / SL1)): proB (A1WY47; by sequence model)
- Helicobacter hepaticus (strain ATCC 51449 / 3B1): proB (Q7VJ31; by sequence model)
- Herminiimonas arsenicoxydans: proB (A4G8R3; by sequence model)
- Herpetosiphon aurantiacus (strain ATCC 23779 / DSM 785 / 114-95): proB (A9B6X5; by sequence model)
- Hydrogenovibrio crunogenus (strain DSM 25203 / XCL-2) (Thiomicrospira crunogena): proB (Q31IT3; by sequence model)
- Idiomarina loihiensis (strain ATCC BAA-735 / DSM 15497 / L2-TR): proB (Q5QY57; by sequence model)
- Jannaschia sp. (strain CCS1): proB (Q28Q11; by sequence model)
- Janthinobacterium sp. (strain Marseille) (Minibacterium massiliensis): proB (A6T2D4; by sequence model)
- Klebsiella pneumoniae subsp. pneumoniae (strain ATCC 700721 / MGH 78578): proB (A6T562; by sequence model)
- Klebsiella variicola (strain 342) (Klebsiella pneumoniae): proB (B5Y168; by sequence model)
- Kosmotoga olearia (strain ATCC BAA-1733 / DSM 21960 / TBF 19.5.1): proB (C5CE10; by sequence model)
- Lactiplantibacillus plantarum (strain ATCC BAA-793 / NCIMB 8826 / WCFS1) (Lactobacillus plantarum): proB (Q890J5; by sequence model)
- Lactococcus lactis subsp. cremoris (strain SK11): proB (Q02XV9; by sequence model)
- Lactococcus lactis subsp. lactis (strain IL1403) (Streptococcus lactis): proB (Q9CF72; by sequence model)
- Laribacter hongkongensis (strain HLHK9): proB (C1D9T9; by sequence model)
- Leifsonia xyli subsp. xyli (strain CTCB07): proB (Q6AFY0; by sequence model)
- Leptospira interrogans serogroup Icterohaemorrhagiae serovar Lai (strain 56601): proB (P94871; by sequence model)
- Leptospira interrogans serogroup Icterohaemorrhagiae serovar copenhageni (strain Fiocruz L1-130): proB (Q72NQ8; by sequence model)
- Leptothrix cholodnii (strain ATCC 51168 / LMG 8142 / SP-6) (Leptothrix discophora (strain SP-6)): proB (B1Y279; by sequence model)
- Ligilactobacillus salivarius (strain UCC118) (Lactobacillus salivarius): proB (Q1WRR5; by sequence model)
- Listeria innocua serovar 6a (strain ATCC BAA-680 / CLIP 11262): proB (Q92CE4; by sequence model)
- Listeria monocytogenes serotype 4a (strain HCC23): proB (B8DHP2; by sequence model)
- Listeria monocytogenes serotype 4b (strain CLIP80459): proB (C1L2G8; by sequence model)
- Listeria monocytogenes serotype 4b (strain F2365): proB (Q720G2; by sequence model)
- Listeria monocytogenes serovar 1/2a (strain ATCC BAA-679 / EGD-e): proB (Q93Q56; by sequence model)
- Listeria welshimeri serovar 6b (strain ATCC 35897 / DSM 20650 / CCUG 15529 / CIP 8149 / NCTC 11857 / SLCC 5334 / V8): proB (A0AI65; by sequence model)
- Mannheimia succiniciproducens (strain KCTC 0769BP / MBEL55E): proB (Q65RE1; by sequence model)
- Maridesulfovibrio salexigens (strain ATCC 14822 / DSM 2638 / NCIMB 8403 / VKM B-1763) (Desulfovibrio salexigens): proB (C6BZ93; by sequence model)
- Marinomonas sp. (strain MWYL1): proB (A6W351; by sequence model)
- Meiothermus ruber: proB (Q9ZG98; by sequence model)
- Mesembryanthemum crystallinum (Common ice plant) (Cryophytum crystallinum): P5CS (O65361)
- Mesorhizobium japonicum (strain LMG 29417 / CECT 9101 / MAFF 303099) (Mesorhizobium loti (strain MAFF 303099)): proB2 (Q989S7; by sequence model); proB1 (Q98EZ4; by sequence model)
- Methanococcoides burtonii (strain DSM 6242 / NBRC 107633 / OCM 468 / ACE-M): proB (Q12TG0; by sequence model)
- Methanosarcina acetivorans (strain ATCC 35395 / DSM 2834 / JCM 12185 / C2A): proB (Q9HHA0; by sequence model)
- Methanosarcina barkeri (strain Fusaro / DSM 804): proB (Q46F79; by sequence model)
- Methanosarcina mazei (strain ATCC BAA-159 / DSM 3647 / Goe1 / Go1 / JCM 11833 / OCM 88) (Methanosarcina frisia): proB (Q8PYP3; by sequence model)
- Methylibium petroleiphilum (strain ATCC BAA-1232 / LMG 22953 / PM1): proB (A2SD37; by sequence model)
- Methylobacillus flagellatus (strain ATCC 51484 / DSM 6875 / VKM B-1610 / KT): proB (Q1GZ54; by sequence model)
- Methylococcus capsulatus (strain ATCC 33009 / NCIMB 11132 / Bath): proB (Q605N1; by sequence model)
- Microcystis aeruginosa (strain NIES-843 / IAM M-2473): proB (B0JFY2; by sequence model)
- Moorella thermoacetica (strain ATCC 39073 / JCM 9320): proB (Q2RKZ7; by sequence model)
- Mus musculus (Mouse): Aldh18a1 (Q9Z110; by similarity)
- Mycobacterium avium (strain 104): proB (A0QDH1; by sequence model)
- Mycobacterium bovis (strain ATCC BAA-935 / AF2122/97): proB (P59958; by sequence model)
- Mycobacterium bovis (strain BCG / Pasteur 1173P2): proB (A1KLD5; by sequence model)
- Mycobacterium bovis (strain BCG / Tokyo 172 / ATCC 35737 / TMC 1019): proB (C1AEQ6; by sequence model)
- Mycobacterium leprae (strain Br4923): proB (B8ZRN2; by sequence model)
- Mycobacterium leprae (strain TN): proB (Q9CBZ5; by sequence model)
- Mycobacterium marinum (strain ATCC BAA-535 / M): proB (B2HMG0; by sequence model)
- Mycobacterium tuberculosis (strain ATCC 25177 / H37Ra): proB (A5U5D5; by sequence model)
- Mycobacterium tuberculosis (strain ATCC 25618 / H37Rv): proB (P9WHU9; by sequence model)

Enzyme classification: EC 2.7.2.11, glutamate 5-kinase
Gene Ontology function: GO:0004349 glutamate 5-kinase activity
Cross-references: EcoCyc GLUTKIN-RXN; MetaCyc GLUTKIN-RXN; KEGG R00239
Rhea entry RHEA:14877. (part 1 of 2)
